# CHMP7 (charged multivesicular body protein 7)

Organism: Homo sapiens
Source: PhosphoSitePlus regulatory sites

Modified sites with a known effect (2):
- S3 phosphorylation: _____MWsPEREAEA | function: molecular association, regulation | process: cell cycle regulation | protein binding: CHMP7 (disrupted); LEMD2 (disrupted) | PMID 34286694
- S441 phosphorylation: GLVPSSKsPKRQLEP | domain Snf7 | function: molecular association, regulation | process: cell cycle regulation | protein binding: CHMP7 (disrupted); LEMD2 (disrupted) | PMID 34286694

UniProt: Q8WUX9
